IL-36 in the Pathophysiological Processes of Autoimmune Diseases
The Role of IL-36 in the Pathophysiological Processes of Autoimmune Diseases. Wen-jian Chen, et al. Front Pharmacol. 2021;12:727956. PMC8523922, F2

IL-36 ligands induced different signaling pathways, which may promote or inhibit pro-inflammatory response. Common signaling pathways included JNK, MEK-ERK, MAPK-p38, Wnt signaling pathway and so on.

Automatic matches of the figure's words to Homo sapiens gene names (unchecked): IL2, TRG, IL4, STAT6, MYD88
